MNXR157536: GcvH-L complex nucleophilic attack

Reaction: Gcvh-L protein + NH4(+) = Ammonium bound gcvh-L protein
Not balanced or not checked.

The same reaction in each source database:
- BiGG GCVHLNA (GcvH-L complex nucleophilic attack): H+ + Ammonium bound gcvh-L protein = Ammonium + Gcvh-L protein
